Organism: Pseudomonas aeruginosa PAO1
General function: Involved in catalytic activity
Specific function: Sedoheptulose 7-phosphate + D-glyceraldehyde 3-phosphate = D-ribose 5-phosphate + D-xylulose 5-phosphate

Pathways
Biosynthesis of ansamycins (pae01051); Carbon fixation in photosynthetic organisms (pae00710); Metabolic pathways (pae01100); Microbial metabolism in diverse environments (pae01120); Pentose phosphate pathway (pae00030)

Reactions
Aminofructose 6-phosphate + D-Ribose-5-phosphate <=> Iminoerythrose 4-phosphate + Sedoheptulose 7-phosphate
Xylulose 5-phosphate + D-Ribose-5-phosphate <=> D-Sedoheptulose 7-phosphate + D-Glyceraldehyde 3-phosphate

Metabolites
beta-D-Fructose 6-phosphate; D-Erythrose 4-phosphate; D-Glyceraldehyde 3-phosphate; D-Ribose-5-phosphate; D-Sedoheptulose 7-phosphate; Fructose 6-phosphate; Xylulose 5-phosphate

Gene Ontology
Function: catalytic activity; transferase activity; transferase activity, transferring aldehyde or ketonic groups; transketolase activity
Process: metabolic process

Protein: Transketolase 1 (tktA, PA0548); also called TK 1